ckb-3, Protein CKB-3 (Caenorhabditis elegans)

Lipid-related gene in the LIPID MAPS Proteome Database (LMP007816). Gene ID 181905. UniProt P46560.

Synonyms: CELE_B0285.10
EC Number: 2.7.1.32;
Catalytic Activity: ATP + choline = ADP + phosphocholine.
Cofactor: Name=Mg(2+); Xref=ChEBI:CHEBI:18420; Evidence= ;
Cofactor: Name=Mg(2+); Xref=ChEBI:CHEBI:18420; Evidence={ECO:0000250};
Similarity: Belongs to the choline/ethanolamine kinase family
Similarity: Belongs to the choline/ethanolamine kinase family. {ECO:0000305}.
Reactome pathways: Glycerophospholipid biosynthesis; Metabolism; Metabolism of lipids and lipoproteins; Phospholipid metabolism; Synthesis of PC; Synthesis of PE
GO function: ATP binding (IEA); choline kinase activity (IEA)
Domains: Protein kinase-like domain